ICI resistance mediated by defective antigen recognition
Targeting tumor-draining lymph node to overcome resistance to cancer immunotherapy: an update. Jianan Lu, et al. Cancer Drug Resist. 2025;8(NA). PMC12635989, F3

Mechanisms of ICI resistance mediated by defective antigen recognition. (A) Low immunogenicity of TAAs impairs T cell recognition; (B) β2m mutations induce antigen presentation defects; (C) Intratumoral dysregulated interferon signaling pathway downregulates PD-L1 expression. Created in BioRender. Wang, L. (2025) https://BioRender.com/j7gdp82. ICI: Immune checkpoint inhibitor; TAAs: tumor-associated antigens; PD-L1: programmed death-ligand 1; MHC: major histocompatibility complex; IFN: interferon-γ; IL-2: interleukin-2; JAK1: janus kinase 1; TYK2: tyrosine kinase 2; STAT1/2: signal transducer and activator of transcription 1/2; IRF9: interferon regulatory factor 9

Automatic matches of the figure's words to Homo sapiens gene names (unchecked): JAK1, TYK2, STAT1, STAT2, IRF9
